A scenario is the conversion of a defined substrate into a defined product. Each reaction list is pooled over the scenarios named above it and their alternative paths, so a single conversion may use only some of its reactions.

Scenarios: Chorismate to Phenylalanine (2 paths); Chorismate to Tyrosine (4 paths)
  H+ + Pretyrosine => H2O + CO2 + L-Phenylalanine (EC 4.2.1.51, 4.2.1.91)
  2-Oxoglutarate + L-Phenylalanine <=> L-Glutamate + Phenylpyruvate (EC 2.6.1.1, 2.6.1.5, 2.6.1.57)
  2-Oxoglutarate + L-Tyrosine <=> L-Glutamate + p-hydroxyphenylpyruvate (EC 2.6.1.1, 2.6.1.5, 2.6.1.57)
  NAD + Pretyrosine => NADH + CO2 + L-Tyrosine (EC 1.3.1.43, 1.3.1.79)
  NADP + Pretyrosine => NADPH + CO2 + L-Tyrosine (EC 1.3.1.78, 1.3.1.79)
  Chorismate => Prephenate (EC 5.4.99.5)
  H+ + Prephenate => H2O + CO2 + Phenylpyruvate (EC 4.2.1.51, 4.2.1.91)
  Oxaloacetate + Pretyrosine <=> L-Aspartate + Prephenate (EC 2.6.1.57, 2.6.1.78)
  NAD + Prephenate => NADH + CO2 + p-hydroxyphenylpyruvate (EC 1.3.1.12)
  NADP + Prephenate => NADPH + CO2 + p-hydroxyphenylpyruvate (EC 1.3.1.13)

Name of this SEED subsystem: Phenylalanine and Tyrosine Branches from Chorismate